Current Adenosinergic Therapies: What Do Cancer Cells Stand to Gain and Lose?
Current Adenosinergic Therapies: What Do Cancer Cells Stand to Gain and Lose?. Jana Kotulová, et al. Int J Mol Sci. 2021 Nov;22(22):12569. PMC8617980, F1

An overview of ADO production, metabolism, transport and signalling. ATP is actively transported from cells by the non-lytic mechanisms (connexin and pannexin hemichannels and other transporters) or uncontrollably released after stress stimuli. Extracellular ATP is hydrolysed by CD39 and CD73 ectonucleotidases to ADO. ADO could be also produced by ENPP and PAP enzymatic activity or alternatively by CD38 from NAD+. ADO is further metabolised to INO by ADA, and INO is converted to HXT by PNP. ADO is also important for the transmethylation pathway, and its intracellular availability is regulated by SAHH, ADK and cN-I. ADO and INO could be transported by ENTs (both directions) and CNTs (one-way transport). In the extracellular space, both ADO and INO interact with ARs in an autocrine and paracrine manner. ADA, adenosine deaminase; ADK, adenosine kinase; ADO, adenosine; ADP, adenosine diphosphate; ADPR, adenosine diphosphate ribose; AMP, adenosine monophosphate; AR, adenosine receptor; ATP, adenosine triphosphate; cN-I, cytoplasmic 5′-nucleotidase-I; CNT, concentrative nucleoside transporter; ENPP, ectonucleotide pyrophosphatase/phosphodiesterase; ENT, equilibrative nucleoside transporter; HCy, homocysteine; HXT, hypoxanthine; INO, inosine; NAD+, nicotinamide adenine dinucleotide; PAP, prostatic acid phosphatase; PNP, purine nucleoside phosphorylase; SAH, S-adenosylhomocysteine; SAHH, S-adenosylhomocysteine hydrolase; SAM, S-adenosylmethionine.

Automatic matches of the figure's words to Homo sapiens gene names (unchecked): ADA, ADO, ADK, CD38, PNP
Automatic matches of the figure's words to Mus musculus gene names (unchecked): Ada, Ado, Adk, Cd38, Pnp
